A tailoring enzyme of natural product biosynthesis.

Organism: Streptomyces platensis subsp. rosaceus
Cluster: iso-migrastatin, migrastatin, dorrigocin A, dorrigocin B (MIBiG BGC0000177)
Cofactors: NADP
C-8 hydroxylation of iso-migrastatin core structure

Reaction 1: hydroxylation. C-8 hydroxylation of iso-migrastatin core structure
  C/C(/[C@H]1[C@@H](C)[C@H](O)CC=CCCC=CC(=O)O1)=C\[C@@H](C(C[C@H](O)CC1CC(=O)NC(=O)C1)=O)C => CC(=C[C@H](C)C(=O)C[C@H](O)CC1CC(=O)NC(=O)C1)[C@@H]1OC(=O)C=CCCC=C[C@H](O)[C@@H](O)[C@@H]1C (C-8 hydroxylation of iso-migrastatin core structure) [intermediate]
  reaction SMARTS: [#6:1]-[#6:2](\[#6@:19]1-[#6@@:32](/[#6:33])-[#6@:30](/[#8:31])-[#6:29]-[#6:28]=[#6:27]-[#6:26]-[#6:25]-[#6:24]=[#6:23]-[#6:21](=[#8:22])-[#8:20]-1)=[#6:3]-[#6@@:4](-[#6:6](-[#6:8]~[#6:9]-[#6:10]-[#6:11]1-[#6:18]-[#6:16](=[#8:17])-[#7:15]-[#6:13](=[#8:14])-[#6:12]-1)=[#8:7])\[#6:5]>>[#6:1]-[#6:2](\[#6@:19]1-[#6@@:32](/[#6:33])-[#6@:30](/[#8:31])-[#6@@:29](\[#8])-[#6:28]=[#6:27]-[#6:26]-[#6:25]-[#6:24]=[#6:23]-[#6:21](=[#8:22])-[#8:20]-1)=[#6:3]-[#6@@:4](-[#6:6](-[#6:8]~[#6:9]-[#6:10]-[#6:11]1-[#6:12]-[#6:13](=[#8:14])-[#7:15]-[#6:16](=[#8:17])-[#6:18]-1)=[#8:7])\[#6:5]
  evidence: Knock-out studies; doi:10.1021/ja4002635

References: doi:10.1021/ja4002635

The enzyme is MgsK, oxidoreductase (MITE MITE0000326; uniprot D0U2E9, genpept ACY01396.1).